MNXR181318: alcohol dehydrogenase [NAD(P)+]

Reaction: NADH (MNXM10) + H(+) (MNXM1) + (E)-2-pentenal (MNXM728410) = 3-hydroxy-3-methylbut-1-ene (MNXM19337) + NAD(+) (MNXM8)
Mass and charge balanced.
Compounds:
- NADH (MNXM10; chebi:57945), C21H27N7O14P2, charge -2, SMILES NC(=O)C1=CN([C@@H]2O[C@H](COP(=O)([O-])OP(=O)([O-])OC[C@H]3O[C@@H](N4C=NC5=C4N=CN=C5N)[C@H](O)[C@@H]3O)[C@@H](O)[C@H]2O)C=CC1
- H(+) (MNXM1; mnx:PROTON), H, charge 1, SMILES [H+]
- (E)-2-pentenal (MNXM728410; chebi:156100), C5H8O, charge 0, SMILES CC/C=C/C=O
- 3-hydroxy-3-methylbut-1-ene (MNXM19337; chebi:132752), C5H10O, charge 0, SMILES C=CC(C)(C)O
- NAD(+) (MNXM8; chebi:57540), C21H26N7O14P2, charge -1, SMILES NC(=O)C1=CC=C[N+]([C@@H]2O[C@H](COP(=O)([O-])OP(=O)([O-])OC[C@H]3O[C@@H](N4C=NC5=C4N=CN=C5N)[C@H](O)[C@@H]3O)[C@@H](O)[C@H]2O)=C1
EC numbers: 1.1.1.71 (alcohol dehydrogenase [NAD(P)(+)])

The same reaction in each source database:
- ModelSEED rxn35983 (alcohol dehydrogenase [NAD(P)+]; ALCOHOL-DEHYDROGENASE-NADP+-RXN.c.metaexp.CPD-13228_CPD-13614_NAD_NADH; alcohol dehydrogenase [NAD(P)]; alcohol:NAD(P)+ oxidoreductase; aldehyde reductase (NADPH/NADH); retinal reductase): NAD + methylbutenol = NADH + H+ + (E)-2-penten-1-al
